Organism: Nitrosospira multiformis (strain ATCC 25196 / NCIMB 11849 / C 71)

Sub-pathway: AMP from adenine
Step 1 of 1: Adenine phosphoribosyltransferase, gene apt (Nmul_A0935), UniProt Q2YAI3, EC 2.4.2.7
  AMP + diphosphate = 5-phospho-alpha-D-ribose 1-diphosphate + adenine [RHEA:16609]
  Location: Cytoplasm
  Function: Catalyzes a salvage reaction resulting in the formation of AMP, that is energically less costly than de novo synthesis.
  Evidence for the pathway: by sequence model

Pathway: AMP biosynthesis via salvage pathway (purine metabolism) in Nitrosospira multiformis (strain ATCC 25196 / NCIMB 11849 / C 71).
